anthocyanin 3-O-sambubioside 5-O-glucosyltransferase
Rhea reaction RHEA:35415

Enzyme classification: EC 2.4.1.295, anthocyanin 3-O-sambubioside 5-O-glucosyltransferase
Equation: an anthocyanidin 3-O-beta-D-sambubioside + UDP-alpha-D-glucose = an anthocyanidin 5-O-beta-D-glucoside 3-O-beta-D-sambubioside + UDP + H(+)
Left side:
- an anthocyanidin 3-O-beta-D-sambubioside [anthocyanidin 3-O-β-D-sambubioside betaine]: CHEBI:77945; formula C26H26O14R2, charge 0; SMILES *c1cc(-c2[o+]c3cc(O)cc([O-])c3cc2O[C@@H]2O[C@H](CO)[C@@H](O)[C@H](O)[C@H]2O[C@@H]2OC[C@@H](O)[C@H](O)[C@H]2O)cc(*)c1O
- UDP-alpha-D-glucose [UDP-α-D-glucose(2−)]: CHEBI:58885; formula C15H22N2O17P2, charge -2; SMILES O=c1ccn([C@@H]2O[C@H](COP(=O)([O-])OP(=O)([O-])O[C@H]3O[C@H](CO)[C@@H](O)[C@H](O)[C@H]3O)[C@@H](O)[C@H]2O)c(=O)[nH]1
Right side:
- an anthocyanidin 5-O-beta-D-glucoside 3-O-beta-D-sambubioside [anthocyanidin 5-O-β-D-glucoside 3-O-β-D-sambubioside betaine]: CHEBI:77944; formula C32H36O19R2, charge 0; SMILES *c1cc(-c2[o+]c3cc([O-])cc(O[C@@H]4O[C@H](CO)[C@@H](O)[C@H](O)[C@H]4O)c3cc2O[C@@H]2O[C@H](CO)[C@@H](O)[C@H](O)[C@H]2O[C@@H]2OC[C@@H](O)[C@H](O)[C@H]2O)cc(*)c1O
- UDP [UDP(3−)]: CHEBI:58223; formula C9H11N2O12P2, charge -3; SMILES O=c1ccn([C@@H]2O[C@H](COP(=O)([O-])OP(=O)([O-])[O-])[C@@H](O)[C@H]2O)c(=O)[nH]1
- H(+) [hydron]: CHEBI:15378; formula H, charge 1; SMILES [H+]
Reaction SMILES (left to right): *C1=CC(C2=[O+]/C3=CC(O)=CC([O-])=C3/C=C\2O[C@@H]2O[C@H](CO)[C@@H](O)[C@H](O)[C@H]2O[C@@H]2OC[C@@H](O)[C@H](O)[C@H]2O)=CC(*)=C1O.O=C1C=CN([C@@H]2O[C@H](COP(=O)([O-])OP(=O)([O-])O[C@H]3O[C@H](CO)[C@@H](O)[C@H](O)[C@H]3O)[C@@H](O)[C@H]2O)C(=O)N1>>*C1=CC(C2=[O+]/C3=CC([O-])=CC(O[C@@H]4O[C@H](CO)[C@@H](O)[C@H](O)[C@H]4O)=C3/C=C\2O[C@@H]2O[C@H](CO)[C@@H](O)[C@H](O)[C@H]2O[C@@H]2OC[C@@H](O)[C@H](O)[C@H]2O)=CC(*)=C1O.O=C1C=CN([C@@H]2O[C@H](COP(=O)([O-])OP(=O)([O-])[O-])[C@@H](O)[C@H]2O)C(=O)N1.[H+]
Status: approved, chemically balanced.
Cross-references: MetaCyc RXN-13963; KEGG R10265

Literature: PMID:24232337
